(3R)-hydroxy, 6-trans-tridecenoyl-CoA (cpd33019) in ModelSEED biochemistry

formula C34H54N7O18P3S, charge -4, mass 973.818; SMILES CCCCCC/C=C/CC[C@@H](O)CC(=O)SCCNC(=O)CCNC(=O)[C@H](O)C(C)(C)COP(=O)([O-])OP(=O)([O-])OC[C@H]1O[C@@H](n2cnc3c(N)ncnc32)[C@H](O)[C@@H]1OP(=O)([O-])[O-]; InChIKey ADZJVTNIXNSNGU-OVQIFRBASA-J

Synonyms: 3-hydroxy, 6E-tridecenoyl-CoA

MetaCyc CPD-15652

Consumed in:
- NAD + (3R)-hydroxy, 6-trans-tridecenoyl-CoA <=> NADH + H+ + 6-trans-3-oxo-tridecenoyl-CoA (rxn41463)
- (3R)-hydroxy, 6-trans-tridecenoyl-CoA <=> H2O + 2-trans-6-trans-tridecadienoyl-CoA (rxn47271)